EDS1-PAD4-SAG101 complex, variant EDS1B
Organism: Arabidopsis thaliana
Complex Portal accession: CPX-1619

Functions in basal disease resistance and resistance (R) gene-mediated effector triggered immunity (ETI), regulates accumulation of the hormone salicylic acid (SA) which is a necessary component of systemic immunity. Part of a family of systemic immunity complexes: EDS1-PAD4 complexes (CPX-1324 & CPX-1618) alone are sufficient for basal resistance, partly mediated via SA. EDS1-SAG101 complexes (CPX-1321 & CPX-1617) contribute to basal and TIR-NB-LRR-type R gene-triggered resistance in the absence of PAD4. Loss of SAG101 can be compensated for by the presence of PAD4 in both resistance responses. EDS1-PAD4-SAG101 complexes (this complex & CPX-1325) are required for resistance signalling against turnip crinkle virus.

Properties: Two isoforms of EDS1 (Q9SU71 and Q9SU72) interact with PAD4 and SAG101 to form a ternary complex and function redundantly in pathogen defense. The majority of EDS1-PAD4-SAG101 complex is present in the nucleus, but preferential retention of EDS1 in the cytosol via the addition of a nuclear export signal relocates SAG101 and the ternary complex to the cytosol. Although the alpha/beta hydrolase topology of all three proteins is evolutionary conserved this complex appears to be catalytically inactive.

Gene Ontology: systemic acquired resistance, salicylic acid mediated signaling pathway (GO:0009862); plant-type hypersensitive response (GO:0009626); nucleus (GO:0005634); EDS1 disease-resistance complex (GO:0106093)

Components:
1. SAG101 (Senescence-associated carboxylesterase 101, UniProt Q4F883)
2. PAD4 (Lipase-like PAD4, UniProt Q9S745)
3. EDS1B (Protein EDS1B, UniProt Q9SU71)

Evidence: biological system reconstruction evidence based on inference from background scientific knowledge used in manual assertion (ECO:0005547)
References: PMID 24331460